Automatic matches of the figure's words to Homo sapiens gene names (unchecked): FAS, NFE2L2, CAT, SOD2, IL6, TNF, PTGS2, PTGS1, MMP9, MMP2, IRS1, FASN, BCL2, GABPA, CRAT, GLYAT, SOD2-OT1, TP53, TP63, TP73, OPN1MW, MAPK1, MAPK3, MAPK11, MAPK12, MAPK13, MAPK14, MAPK8, MAPK9, MAPK10, PUM3, TMED7, LINC01194, RELA, SYT1, GORASP1, WNK1, NFKB1, MTCO2P12, AKT1, AKT2, AKT3, GSK3A, GSK3B, PRKAA1, PRKAA2, PRKAB1, PRKAB2, PRKAG1, PRKAG2, PRKAG3

Caption: Effects of a high-fat diet (HFD) and two-week cannabidiol (CBD) administration on the n-6/n-3 polyunsaturated fatty acids (PUFAs) ratio in different lipid fractions (free fatty acids (FFAs), diacylglycerols (DAGs), triacylglycerols (TAGs) and phospholipids (PLs)), oxidative stress and inflammatory pathway in rat myocytes; ↑, increase; ↓, decrease; red arrow indicates the effects of seven weeks of high-fat diet feeding; black arrow indicates the effects of obesity; green arrow indicates the effects of two weeks of CBD treatment in high-fat diet fed rats; fatty acids (FAs); mitogen-activated protein kinase (MAPK); reactive oxygen species (ROS); p53 protein (p53); B cell lymphoma 2 (Bcl-2); nuclear factor κB (NF-κB); tumor necrosis factor α (TNF-α); interleukin 6 (IL-6); cyclooxygenase 1 (COX1); cyclooxygenase 2 (COX2); matrix metalloproteinase-2 (MMP-2), matrix metallo-proteinase-9 (MMP-9), peroxisome proliferator-activated receptor gamma (PPARγ); nuclear factor erythroid 2-related factor 2 (Nrf2); catalase (CAT), superoxide dismutase 2 (SOD2); 4-hydroxynonenal (4-HNE); malonyldialdehyde (MDA); insulin receptor substrate 1 (IRS-1), protein kinase B (Akt); glycogen synthase kinase 3 (GSK-3); 5’AMP-activated protein kinase (AMPK).
Paper: Attenuation of Oxidative Stress and Inflammatory Response by Chronic Cannabidiol Administration Is Associated with Improved n-6/n-3 PUFA Ratio in the White and Red Skeletal Muscle in a Rat Model of High-Fat Diet-Induced Obesity. Patrycja Bielawiec, et al. Nutrients. 2021 May;13(5):1603. PMC8151284, S1
Pathway figure: Attenuation of Oxidative Stress and Inflammatory Response by Chronic Cannabidiol Administration Is Associated with Improved n-6/n-3 PUFA Ratio in the White and Red Skeletal Muscle in a Rat Model of High-Fat Diet-Induced Obesity
